# SERINC5
Type: protein
Organism: Homo sapiens
Identifier: Q86VE9
Protein name: Serine incorporator 5

Curated causal relations that act on it:
1. CDK13 (Cyclin-dependent kinase 13) destabilizes SERINC5 by phosphorylation at Ser360 (ARCCFCFsPGGEDTE).
  Evidence (PMID 34380030; Homo sapiens): In addition, CDK13-KD disrupted Nef downregulation of SERINC5 from the cell surface, whereas CDK12-KD did not (Figures 2D and 2E). Thus, S360 phosphorylation increases interactions between Nef and SERINC5 and initiates the destruction of SERINC5 by the endocytic machinery. Thus, we conclude that CycK/CDK13 phosphorylates the S360 residue of SERINC5.